Ortholog: formate hydrogenlyase subunit 7
KEGG ortholog K15832
Symbol: hycG

Functional classification
* KEGG Orthology (KO) > Not Included in Pathway or Brite > Unclassified: metabolism > Energy metabolism

Genes in model organisms
* Escherichia coli K-12 MG1655: hycG

Cross-references
* COG: COG3260
* TC: 3.D.1.9.2

References
* Sauter M et al. Mutational analysis of the operon (hyc) determining hydrogenase 3 formation in Escherichia coli. Mol Microbiol 6:1523-32 (1992) PMID:1625581
